Compound: 2-Carboxybenzaldehyde
KEGG compound C03057
Also called: Phthalaldehydic acid; o-Formylbenzoic acid; 2-Formylbenzoic acid; 2-Formylbenzoate

Properties:
  Formula: C8H6O3
  Exact mass: 150.0317
  Mol weight: 150.13

Reactions:
  (3E)-4-(2-Carboxyphenyl)-2-oxobut-3-enoate + H2O <=> 2-Carboxybenzaldehyde + Pyruvate (R03465, EC 4.1.2.34)
  2-Carboxybenzaldehyde + NAD+ + H2O <=> Phthalate + NADH + H+ (R05643, EC 1.2.1.78)
  (3Z)-4-(2-Carboxyphenyl)-2-oxobut-3-enoate + H2O <=> 2-Carboxybenzaldehyde + Pyruvate (R07713, EC 4.1.2.34)

Pathways:
  Polycyclic aromatic hydrocarbon degradation (map00624)
  Microbial metabolism in diverse environments (map01120)

Cross-references:
  CAS: 119-67-5
  PubChem: 5957
  ChEBI: 17605
  NIKKAJI: J95.028I
